KIAA1598: innate immunity interactions
Curated in InnateDB. Organism: Homo sapiens.

- IKBKG interacts with KIAA1598 (physical association). protein array, PMID 20098747